MNXR144845: lanosterol ester hydrolase, yeast-specific

Reaction: 4 hexadecanoate (MNXM108) + 2 hexacosanoate (MNXM1833) + 6 octadecanoate (MNXM236) + 3 tetradecanoate (MNXM314) + 54 octadecenoate (MNXM65309) + 2 lanosterol (MNXM736942) + 131 hexadecenoate (MNXM900) = 2 lanosterol ester, yeast-specific (MNXM12085) + 200 H2O (WATER)
Not balanced or not checked.
Compounds:
- hexadecanoate (MNXM108; chebi:7896), C16H31O2, charge -1, SMILES CCCCCCCCCCCCCCCC(=O)[O-]
- hexacosanoate (MNXM1833; chebi:31013), C26H51O2, charge -1, SMILES CCCCCCCCCCCCCCCCCCCCCCCCCC(=O)[O-]
- octadecanoate (MNXM236; chebi:25629), C18H35O2, charge -1, SMILES CCCCCCCCCCCCCCCCCC(=O)[O-]
- tetradecanoate (MNXM314; chebi:30807), C14H27O2, charge -1, SMILES CCCCCCCCCCCCCC(=O)[O-]
- octadecenoate (MNXM65309; chebi:78049), CO2*, charge -1, SMILES [*]C(=O)[O-]
- lanosterol (MNXM736942; chebi:16521), C30H50O, charge 0, SMILES CC(C)=CCC[C@@H](C)[C@H]1CC[C@@]2(C)C3=C(CC[C@]12C)[C@@]1(C)CC[C@H](O)C(C)(C)[C@@H]1CC3
- hexadecenoate (MNXM900; seedM:cpd15237)
- lanosterol ester, yeast-specific (MNXM12085; seedM:cpd16885)
- H2O (WATER; mnx:WATER), H2O, charge 0, SMILES [H]O[H]

The same reaction in each source database:
- ModelSEED rxn13336 (lanosterol ester hydrolase, yeast-specific; LANOSTESTH_SC): H2O + 0.01 lanosterol ester, yeast-specific = H+ + 0.02 Palmitate + 0.03 ocdca + 0.01 Lanosterol + 0.015 Myristic acid + 0.655 hexadecenoate + 0.01 hexacosanoate + 0.27 octadecenoate
- ModelSEED rxn30404 (lanosterol ester hydrolase, yeast-specific (extracellular); LANOSTESTH_SCe; lanosterol ester hydrolase, yeast-specific): H2O + 0.01 lanosterol ester, yeast-specific = H+ + 0.02 Palmitate + 0.03 ocdca + 0.01 Lanosterol + 0.015 Myristic acid + 0.655 hexadecenoate + 0.01 hexacosanoate + 0.27 octadecenoate
